Reaction: H+ + NADPH + O2 + Fenthion-sulfoxide <-> H2O + NADP+ + Fenthion-sulfone (SABIO-RK)
MetaNetX Reaction: MNXR132548

Homo sapiens: unspecific monooxygenase (EC 1.14.14.1), CYP2C19 (P33261). Source: The participation of human hepatic P450 isoforms, flavin-containing monooxygenases and aldehyde oxidase in the biotransformation of the insecticide fenthion (PMID 18845175).
  - Fenthion-sulfoxide + NADPH + H+ + O2 => Fenthion-sulfone + NADP+ + H2O; tissue liver; cofactor Mg2+; recombinant; pH 7.4, 37 °C; concentration(Mg2+) 0.002 M, Vmax/Km(Fenthion-sulfoxide) 666.7 M^-1 s^-1, concentration(Fenthion-sulfoxide) 1.5e-06 to 2.5e-05 M, Vmax 0.01333 ± 0.001667 mol s^-1 mol^-1, Km(Fenthion-sulfoxide) 1.8e-05 ± 6e-06 M, concentration(NADPH) 0.001 M, concentration(unknown compound) 5e-08 M